Pathway figure: Schematic representation of the miR‐24‐1*/let‐7a*‐ARP2/3 complex‐RAC isoforms pathway in HSCR
Paper: Suppressive action of miRNAs to ARP2/3 complex reduces cell migration and proliferation via  RAC isoforms in Hirschsprung disease. Weibing Tang, et al. J Cell Mol Med. 2016 Jul;20(7):1266-1275. PMC4929290, F5
